Reaction catalysed:
- spermidine + glutathione + ATP = glutathionylspermidine + ADP + phosphate + H(+)
- glutathionylspermidine + glutathione + ATP = trypanothione + ADP + phosphate + H(+)
Rhea reactions: spermidine + glutathione + ATP = glutathionylspermidine + ADP + phosphate + H(+) (RHEA:21272); glutathionylspermidine + glutathione + ATP = trypanothione + ADP + phosphate + H(+) (RHEA:21532)
Cofactors recorded on its proteins: Mg(2+) (1)

Swiss-Prot proteins (2 in 2 organisms):
- Crithidia fasciculata: TRS (O60993)
- Trypanosoma cruzi (strain CL Brener): TRS (Q9GT49)

This is EC 6.3.1.9, trypanothione synthase.
Other names: TSR synthetase
Class: Ligases (EC 6.-.-.-) > Forming carbon-nitrogen bonds (EC 6.3.-.-) > Acid--ammonia (or amine) ligases (amide synthases) (EC 6.3.1.-)
Comments:
- The enzyme, characterized from several trypanosomatids (e.g. Trypanosoma cruzi) catalyzes two subsequent reactions, leading to production of trypanothione from glutathione and spermidine.
- Some trypanosomatids (e.g. Crithidia species and some Leishmania species) also contain an enzyme that only carries out the first reaction (cf. EC 6.3.1.8).
- The enzyme is bifunctional, and also catalyzes the hydrolysis of glutathionylspermidine and trypanothione (cf. EC 3.5.1.78).
